# Schistosomiasis
KEGG disease H01045
Category: Parasitic infectious disease

Schistosomiasis is a parasitic disease caused by trematode worms of the genus Schistosoma. Schistosomiasis is one of the most devastating tropical diseases in the world, and WHO estimates 600 million people at risk of infection with 200 million infected. Among nonimmune patients, host's immune response to schistosome eggs leads to acute schistosomiasis that is characterized by cercarial dermatitis and Katayama fever. Life-threatening cardiac and neurological complications may occur. Schistosome eggs can also lead to chronic fibrotic response in host tissues, causing gastrointestinal and liver diseases.

Pathogens:
  Schistosoma mansoni
  Schistosoma haematobium
  Schistosoma japonicum

Drugs:
  Praziquantel

Classification:
  Human diseases in ICD-11 classification > 01 Certain infectious or parasitic diseases > Parasitic diseases > Helminthiases > Diseases due to trematodes > 1F86  Schistosomiasis
  Genome-based classification of infectious diseases > Parasitic infections (animals) > Infections caused by flat worms

Cross-references:
  ICD-11: 1F86
  ICD-10: B65
  MeSH: D012552

References:
  Burke ML et al. Immunopathogenesis of human schistosomiasis. Parasite Immunol 31:163-76 (2009) PMID:19292768 [description, env_factor, drug]
  Wilson MS et al. Immunopathology of schistosomiasis. Immunol Cell Biol 85:148-54 (2007) PMID:17160074 [description, env_factor]
  Jaureguiberry S et al. Acute schistosomiasis, a diagnostic and therapeutic challenge. Clin Microbiol Infect 16:225-31 (2010) PMID:20222897 [description, env_factor, drug]
